Enzyme: alanine---oxo-acid transaminase
EC 2.6.1.12
Class: Transferases > Transferring nitrogenous groups > Transaminases
Systematic name: L-alanine:2-oxo-acid aminotransferase
Also called: L-alanine-alpha-keto acid aminotransferase; leucine-alanine transaminase; alanine-keto acid aminotransferase; alanine-oxo acid aminotransferase

Reaction:
* L-alanine + a 2-oxo carboxylate = pyruvate + an L-amino acid

Reactions in KEGG:
* L-Alanine + Oxaloacetate <=> Pyruvate + L-Aspartate (R00400)
* L-Alanine + 2-Oxo acid <=> Pyruvate + L-Amino acid (R01261)

Substrates:
* L-alanine; 2-oxo carboxylate

Products:
* pyruvate; L-amino acid

Pathways:
* Alanine, aspartate and glutamate metabolism (map00250)
* Metabolic pathways (map01100)

Comment:
* A pyridoxal-phosphate protein.

History:
* EC 2.6.1.12 created 1961

References:
* ALTENBERN RA and HOUSEWRIGHT RD. Transaminases in smooth Brucella abortus, strain 19. J Biol Chem 204:159-67 (1953) PMID:13084587
* ROWSELL EV. Transaminations with pyruvate and other alpha-keto acids. Biochem J 64:246-52 (1956) PMID:13363834
* SALLACH HJ. Formation of serine hydroxypryuvate and L-alanine. J Biol Chem 223:1101-8 (1956) PMID:13385257
* WILSON DG et al. Transamination reactions in plants. J Biol Chem 208:863-74 (1954) PMID:13174595
